Type: synthetic organic

Targets:
TRPA1 [TRPA1] (channel blocker, antagonist, selective; pIC50 7.7; human; PMID 26942860)
TRPA1 [Trpa1] (inhibitor, antagonist, selective; pIC50 7.6; rat; PMID 26942860)

Ligand: AM-0902